Relations of Homo sapiens alpha-N-acetylneuraminosyl-(2->3)-[beta-D-galactosyl-(1->3)-N-acetyl-beta-D-galactosaminyl-(1->4)]-beta-D-galactosyl-(1->4)-beta-D-glucosyl-(1<->1')-N-acylsphingosine in Recon X, through Pathway Commons
Pathway Commons derived these pairs by rule from the database's reactions. Any PMIDs belong to those reactions, and may not test the pair.

alpha-N-acetylneuraminosyl-(2->3)-[beta-D-galactosyl-(1->3)-N-acetyl-beta-D-galactosaminyl-(1->4)]-beta-D-galactosyl-(1->4)-beta-D-glucosyl-(1<->1')-N-acylsphingosine is produced from UDP-D-galactose(2-); beta-D-GalNAc-(1->4)-[alpha-Neu5Ac-(2->3)]-beta-D-Gal-(1->4)-beta-D-Glc-(1<->1')-Cer(1-).
alpha-N-acetylneuraminosyl-(2->3)-[beta-D-galactosyl-(1->3)-N-acetyl-beta-D-galactosaminyl-(1->4)]-beta-D-galactosyl-(1->4)-beta-D-glucosyl-(1<->1')-N-acylsphingosine is used to produce alpha-N-acetylneuraminosyl-(2->3)-beta-D-galactosyl-(1->3)-N-acetyl-beta-D-galactosaminyl-(1->4)-[alpha-N-acetylneuraminosyl-(2->3)]-beta-D-galactosyl-(1->4)-beta-D-glucosyl-(1<->1')-N-acylsphingosine(2-) [PMID 9266697]; cytidine 5'-monophosphate(2-) [PMID 9266697].
alpha-N-acetylneuraminosyl-(2->3)-[beta-D-galactosyl-(1->3)-N-acetyl-beta-D-galactosaminyl-(1->4)]-beta-D-galactosyl-(1->4)-beta-D-glucosyl-(1<->1')-N-acylsphingosine reacts with CMP-N-acetyl-beta-neuraminate(2-) [PMID 9266697].